A KEGG ortholog group

Reactions catalysed
  Sinigrin + Protein N(pi)-phospho-L-histidine <=> Sinigrin-6-phosphate + Protein histidine (R13791)

Pathways
  Glucosinolate biosynthesis (map00966)
  Biosynthesis of secondary metabolites (map01110)
  Phosphotransferase system (PTS) (map02060)

Functional classification
  KEGG Orthology (KO) > Brite Hierarchies > Protein families: signaling and cellular processes > Transporters
  Transporters > Phosphotransferase system (PTS) > Enzyme II > Beta-glucoside-specific II component

This ortholog is beta-glucoside PTS system EIICBA component.
KEGG ortholog K02757
Symbol: bglF, bglP
EC: 2.7.1.-

Genes in model organisms
  Escherichia coli K-12 MG1655: bglF
  Bacillus subtilis subsp. subtilis 168: bglP

Cross-references
  COG: COG1263 COG1264 COG2190
  GO: 0008982
  TC: 4.A.1.2.2 4.A.1.2.5 4.A.1.2.6 4.A.1.2.11

References
  Chen Q and Amster-Choder O. BglF, the Escherichia coli beta-glucoside permease and sensor of the bgl system: domain requirements of the different catalytic activities. J Bacteriol 181:462-8 (1999) PMID:9882659
  Cote CK et al. A novel beta-glucoside-specific PTS locus from Streptococcus mutans that is not inhibited by glucose. Microbiology 146 ( Pt 7):1555-63 (2000) doi:10.1099/00221287-146-7-1555
  Watanabe H et al. Enzyme systems involved in glucosinolate metabolism in Companilactobacillus  farciminis KB1089. Sci Rep 11:23715 (2021) doi:10.1038/s41598-021-03064-7
